fructan beta-(2,6)-fructosidase
EC 3.2.1.154
Class: Hydrolases > Glycosylases > Glycosidases, i.e. enzymes that hydrolyse O- and S-glycosyl compounds
Systematic name: (2->6)-beta-D-fructan fructohydrolase
Also called: beta-(2-6)-fructan exohydrolase; levanase; 6-FEH; beta-(2,6)-D-fructan fructohydrolase

[Reaction]
Hydrolysis of terminal, non-reducing (2->6)-linked beta-D-fructofuranose residues in fructans

[Comment]
Possesses one of the activities of EC 3.2.1.80, fructan beta-fructosidase. While the best substrates are the levan-type fructans such as 6-kestotriose [beta-D-fructofuranosyl-(2->6)-beta-D-fructofuranosyl alpha-D-glucopyranoside] and 6,6-kestotetraose [beta-D-fructofuranosyl-(2->6)-beta-D-fructofuranosyl-(2->6)-beta-D-fructofuranosyl alpha-D-glucopyranoside], some (but not all) inulin-type fructans can also be hydrolysed, but more slowly [cf. EC 3.2.1.153, fructan beta-(2,1)-fructosidase]. Sucrose, while being a very poor substrate, can substantially inhibit enzyme activity in some cases.

[Orthologs]
fructan beta-(2,6)-fructosidase (K20849)

[History]
EC 3.2.1.154 created 2005

[References]
Marx SP et al. Hydrolysis of fructan in grasses: A beta-(2-6)-linkage specific fructan-beta-fructosidase from stubble of Lolium perenne. New Phytol 135:279-290 (1997)
Van den Ende W et al. Unexpected presence of fructan 6-exohydrolases (6-FEHs) in non-fructan plants: characterization, cloning, mass mapping and functional analysis of a novel "cell-wall invertase-like" specific 6-FEH from sugar beet (Beta vulgaris L.). Plant J 36:697-710 (2003) PMID:14617070
Henson CA and Livingston DP 3rd. Purification and characterization of an oat fructan exohydrolase that preferentially hydrolyzes beta-2,6-fructans. Plant Physiol 110:639-44 (1996) PMID:8742337
